PAL2 (SGD:S000001139)
Organism: Saccharomyces cerevisiae S288C
Type: Gene Ontology causal activity model

Annotated activities:
- PAL2 has no recorded molecular function [GO_REF:0000015]
- PAL2 has no recorded biological process [GO_REF:0000015]
Other statements:
- PAL2 (located in cytoplasm) [PMID 14562095]
- PAL2 (located in nuclear periphery) [PMID 25817432]
- PAL2 (located in nucleus) [PMID 14562095]